MGAM (Homo sapiens): relations recorded in Comparative Toxicogenomics Database

MGAM is affected by 17beta-estradiol [PMID 22217510]; 2,3,7,8-tetrachlorodibenzodioxine [PMID 29704546]; 2-palmitoylglycerol [PMID 37199045]; Aflatoxin B2 alpha [PMID 30157460]; N(alpha)-methyl-L-tryptophan [PMID 31054353]; S-(1,2-dichlorovinyl)-L-cysteine [PMID 35811015]; acarbose [PMID 17585022, 20349118]; acrylamide [PMID 32763439]; aflatoxin B1 [PMID 27153756]; all-trans-retinoic acid [PMID 33167477]; belinostat [PMID 27188386]; benzo[a]pyrene [PMID 19770486, 22178795, 27901495]; benzo[e]pyrene [PMID 30157460]; bisphenol A [PMID 29275510]; cadmium dichloride [PMID 23741332, 26314618, 26472689]; cisplatin [PMID 27392435]; cyclosporin A [PMID 27989131]; lipopolysaccharide [PMID 35811015]; methapyrilene [PMID 30157460]; methylisothiazolinone [PMID 31629900]; norethisterone acetate [PMID 22217510]; ozone [PMID 26035830]; permethrin [PMID 37047231]; silicon dioxide [PMID 25895662]; sodium arsenite [PMID 29301061].
MGAM is affected by sulforaphane [PMID 26833863]; urethane [PMID 28818685]; valproic acid [PMID 29154799].